MNXR164382: reaction in the MetaNetX namespace

Reaction: brassinin (MNXM1100638) + S-adenosyl-L-homocysteine (MNXM1102167) + H(+) (MNXM1) = indol-3-ylmethylcarbamodithiolate (MNXM1100798) + S-adenosyl-L-methionine (MNXM1363767)
Mass and charge balanced.
Compounds:
- brassinin (MNXM1100638; chebi:38119), C11H12N2S2, charge 0, SMILES CSC(=S)NCC1=CNC2=C1C=CC=C2
- S-adenosyl-L-homocysteine (MNXM1102167; chebi:57856), C14H20N6O5S, charge 0, SMILES NC1=NC=NC2=C1N=CN2[C@@H]1O[C@H](CSCC[C@H]([NH3+])C(=O)[O-])[C@@H](O)[C@H]1O
- H(+) (MNXM1; mnx:PROTON), H, charge 1, SMILES [H+]
- indol-3-ylmethylcarbamodithiolate (MNXM1100798; metacycM:CPD-21173), C10H10N2S2, charge 0, SMILES S=C(S)NCC1=CNC2=C1C=CC=C2
- S-adenosyl-L-methionine (MNXM1363767; chebi:59789), C15H23N6O5S, charge 1, SMILES C[S+](CC[C@H]([NH3+])C(=O)[O-])C[C@H]1O[C@@H](N2C=NC3=C2N=CN=C3N)[C@H](O)[C@@H]1O
EC numbers: 2.1.1

The same reaction in each source database:
- MetaCyc RXN-19579: S-adenosyl-L-methionine + indol-3-ylmethylcarbamodithiolate => S-adenosyl-L-homocysteine + brassinin + H+
- ModelSEED rxn47201: S-Adenosyl-L-methionine + indol-3-ylmethylcarbamodithiolate = S-Adenosyl-homocysteine + brassinin
